MNXR107796: (S)-tetrahydroberberine:oxigen oxidoreductase

Reaction: berberine (MNXM1416) + 2 H2O2 (MNXM732620) = (S)-canadine (MNXM1610) + H(+) (MNXM1) + 2 O2 (MNXM735438)
Mass and charge balanced.
Compounds:
- berberine (MNXM1416; chebi:16118), C20H18NO4, charge 1, SMILES COC1=C(OC)C2=C[N+]3=C(C=C2C=C1)C1=C(C=C2OCOC2=C1)CC3
- H2O2 (MNXM732620; chebi:16240), H2O2, charge 0, SMILES [H]OO[H]
- (S)-canadine (MNXM1610; chebi:16592), C20H21NO4, charge 0, SMILES COC1=CC=C2C[C@H]3C4=CC5=C(C=C4CCN3CC2=C1OC)OCO5
- H(+) (MNXM1; mnx:PROTON), H, charge 1, SMILES [H+]
- O2 (MNXM735438; chebi:15379), O2, charge 0, SMILES O=O
EC numbers: 1.3.3.8 (tetrahydroberberine oxidase)

The same reaction in each source database:
- KEGG R02880 ((S)-tetrahydroberberine:oxigen oxidoreductase): (S)-Canadine + 2 Oxygen + H+ <=> Berberine + 2 Hydrogen peroxide
- MetaCyc TETRAHYDROBERBERINE-OXIDASE-RXN: (S)-canadine + 2 dioxygen + H+ => berberine + 2 hydrogen peroxide
- Rhea 13489: (S)-canadine + 2 O2 + H(+) = berberine + 2 H2O2
- ModelSEED rxn02067 ((S)-Tetrahydroberberine:oxigen oxidoreductase; (S)-THB oxidase; (S)-tetrahydroberberine:oxygen oxidoreductase; R02880; tetrahydroberberine oxidase): 2 O2 + H+ + (S)-Canadine = 2 H2O2 + Berberine
- ModelSEED rxn27287 ((S)-THB oxidase; (S)-Tetrahydroberberine:oxigen oxidoreductase; (S)-tetrahydroberberine:oxygen oxidoreductase; TETRAHYDROBERBERINE-OXIDASE-RXN.v; tetrahydroberberine oxidase): 2 O2 + H+ + (S)-Canadine = 2 H2O2 + Berberine
